Curated chemical-gene interactions, Comparative Toxicogenomics Database
Organism: organism not stated

Effects on cell and tissue processes:
- the compound results in decreased ribonucleoside-triphosphate reductase activity (PMID 25130544)

Compound: 3-aminopyridine-2-carboxaldehyde thiosemicarbazone (MeSH C078157)
